Candidate Homo sapiens genes, from OCR of the figure and alias matching: PRKCI, PRKCD, SERPINE1, PRKCE, PRKD3, PARP4, PRKCZ, PRKCQ, PRKCH, PARP6, PRKCB, PARP2, PARP3, TNKS, PARP14, TGFB1, PRKCG, PARP1, SDHB, PARP12, PARP10, PARP16, PRKCA, TGFB3, PARP8, PARP9, TIPARP, PARP15, TGFB2, TNKS2, PARP11

Caption: Excessive glucose metabolism generates excess NADH and leads to overload of the electron transport chain causing oxidative stress, damage to Mt, activation of PARP. PARP activation by ROS acts in conjunction with the hexosamine and PKC pathway to induce inflammation and neuronal dysfunction. A combination of oxidative stress and hyperglycemia activate the detrimental pathways of AGE, polyol, hexosamine and PKC pathways which lead to redox imbalance, gene expression disturbances, and further oxidative stress. These pathways also induce inflammation and neuronal dysfunction. Abbreviations: NF-κB, Nuclear factor kappa B; PARP, Poly(ADP-ribose) polymerase; PKC, Protein kinase C; AGE, Advanced glycation endproducts; RNS, Reactive nitrogen species; ROS, Reactive oxygen species, GSH, glutathione; GSSG, oxidized glutathione; UDPGlcNAc, UDP-N-Acetylglucosamine; VEGF, Vascular endothelial growth factor. (Reprinted from Pharmacol Ther. 2008 Jun 13. Diabetic neuropathy: Mechanisms to management, Edwards JL, Vincent AM, Cheng HL, Feldman EL Copy right 2008 with permission form Elsevier).
Paper: Mechanisms of Disease: The Oxidative Stress Theory of Diabetic Neuropathy. Claudia Figueroa-Romero, et al. Rev Endocr Metab Disord. ;9(4):301-314. PMC4239697, Figure 2
Pathway figure: Disease: The Oxidative Stress Theory of Diabetic Neuropathy
